Novel targets for ATM-deficient malignancies
Novel targets for ATM-deficient malignancies. Johannes Winkler, et al. Mol Cell Oncol. 2014;1(1):e29905. PMC4905167, F1

Figure 1. Model for synthetic lethal interactions between ATM and APE1 and between ATM and FANC. (A) Replication forks (RF) stall when they encounter base lesions. Inhibition of APE1 blocks the PARP1-mediated SSBR pathway (grayed out), leading to collapsed replication forks. The FA pathway is required for stabilization of sporadic stalled replication forks. Blocking the FA pathway and inhibiting the monoubiquitination of FANCD2 therefore destabilizes stalled replication forks (grayed out) and leads to fork collapse. The resulting DSB lesions are repaired predominantly by ATM-dependent HR. (B) When APE1 or FANC are inhibited in ATM-deficient cancer cells, the cells fail to repair DSBs caused by collapsed RFs. Accumulation of unrepaired DNA lesions causes cell death. APE1, AP endonuclease 1; ATM, ataxia telangiectasia mutated; DSB, double-strand break; FA, Fanconi anemia; FANC, FA complementation group; HR, homologous recombination; PARP1, Poly(adenosine diphosphate [ADP]–ribose) polymerase 1; RF, replication fork; SSBR, SSB repair.

Candidate Homo sapiens genes, from OCR of the figure and alias matching: FANCD2, BRCA2, SSB, ATM, PARP1
Candidate Mus musculus genes, from OCR of the figure and alias matching: Rf, Fancd2, Brca2, Ssb, Atm, Parp1
